Reaction: a 2-acyl-1-alkyl-sn-glycerol 3-phosphate (MNXM163083) + H2O (WATER) = a 2-acyl-1-alkyl-sn-glycerol (MNXM741342) + phosphate (MNXM9)
Mass and charge balanced.
Compounds:
- a 2-acyl-1-alkyl-sn-glycerol 3-phosphate (MNXM163083; metacycM:1-Alkyl-2-acyl-glycerol-3-phosphate), C5H7O7P*2, charge -2, SMILES [*]COC[C@H](COP(=O)([O-])[O-])OC([*])=O
- H2O (WATER; mnx:WATER), H2O, charge 0, SMILES [H]O[H]
- a 2-acyl-1-alkyl-sn-glycerol (MNXM741342; metacycM:1-Alkyl-2-acyl-glycerol), C5H8O4*2, charge 0, SMILES [*]COC[C@H](CO)OC([*])=O
- phosphate (MNXM9; chebi:43474), HO4P, charge -2, SMILES [H]OP(=O)([O-])[O-]

The same reaction in each source database:
- MetaCyc: a 2-acyl-1-alkyl-sn-glycerol 3-phosphate + H2O => a 2-acyl-1-alkyl-sn-glycerol + phosphate

Names: phosphatidate phosphatase
EC numbers: 3.1.3.4 (phosphatidate phosphatase)
Source identifiers: MetaCyc RXN-17730
MetaNetX MNXR152894
